Putative uncharacterized protein (UniProt Q59H88, HMDBP09461)

Organism: Homo sapiens
Type: enzyme
General function: Involved in protein binding
Domains: Ank (PF00023), Pkinase (PF00069), Death (PF00531)

Associated metabolites:
Adenosine triphosphate; ADP

Gene Ontology:
Function: protein serine/threonine kinase activity; protein kinase activity; protein binding; atp binding; adenyl ribonucleotide binding; purine nucleoside binding; binding; catalytic activity; transferase activity; transferase activity, transferring phosphorus-containing groups; kinase activity; adenyl nucleotide binding; nucleoside binding
Process: phosphate metabolic process; metabolic process; protein amino acid phosphorylation; biological regulation; regulation of biological process; phosphorylation; cellular metabolic process; regulation of cellular process; phosphorus metabolic process; signal transduction